Pathway figure: Oxysterol and BA profiles by the hepatic endocannabinoid and immune system in male mice
Paper: The Liver under the Spotlight: Bile Acids and Oxysterols as Pivotal Actors Controlling Metabolism. Charlotte Lefort, et al. Cells. 2021 Feb;10(2):400. PMC7919658, F3
Candidate Homo sapiens genes, from OCR of the figure and alias matching: FGFR4, MYD88, CYP7B1, CYP27A1, CYP8B1, CYP7A1, BAS

Caption: Modulation of oxysterol and BA profiles by the hepatic endocannabinoid and immune system in male mice. BAs are cholesterol-derived bioactive lipids synthesized by two pathways in hepatocytes: the classic pathway (i.e., CYP7A1 and CYP8B1) and the alternative pathway (i.e., CYP27A1 and CYP7B1), this latter being the main route for oxysterol production. BA synthesis is under the regulation of a negative feedback loop. When FGF15, produced by enterocytes and secreted into the portal vein, binds to FGFR4/β-Klotho receptor, it induces the repression of BA production by activating ERK/JNK enzymes. Interestingly, this repression cascade seems also under the control of the immune system involving TLR/MyD88 complex. Finally, a reciprocal regulation might take place between BAs and NAPE-PLD, which is responsible for generating other crucial bioactive lipids named NAEs. Abbreviations: BA, bile acid; CYP27A1, sterol 27-hydroxylase; CYP7A1, cholesterol 7α-hydroxylase; CYP7B1, oxysterol 7α-hydroxylase; CYP8B1, sterol 12α-hydroxylase; ERK, extracellular signal-regulated kinase; FGF15, fibroblast growth factor 15; FGFR4, fibroblast growth factor receptor 4; JNK, c-Jun N-terminal kinase; MyD88, myeloid differentiation primary response gene 88; NAE, N-acylethanolamine; NAPE-PLD, N-acylphosphatidylethanolamine-selective phospholipase D; TLR, toll-like receptor.
